# TGA1 regulon

Organism: Arabidopsis thaliana
Source: AGRIS AtRegNet

Targets (2):
- PHV (AT1G30490), Homeobox-leucine zipper family protein / lipid-binding START domain-containing protein: direct, Taylor-Teeples et al. 2014, PMID 25533953
- PHB (AT2G34710), Homeobox-leucine zipper family protein / lipid-binding START domain-containing protein: direct, Taylor-Teeples et al. 2014, PMID 25533953

Regulator gene: AT5G65210, bZIP transcription factor family protein
